PQBP1 (Homo sapiens): relations recorded in PhosphoSitePlus

PQBP1 has its phosphorylation controlled by LATS2 [PMID 18669648, 21983960, 22115753, 23186163, 23312004, 23749302 and 6 more].